Schematic representation of poly-P and inositol pyrophosphate structures and inositol metabolic pathway
Identification of an Evolutionarily Conserved Family of Inorganic Polyphosphate Endopolyphosphatases. Annalisa Lonetti, et al. J Biol Chem. 2011 Sep 16;286(37):31966-31974. PMC3173201, F1

Schematic representation of poly-P and inositol pyrophosphate structures and inositol metabolic pathway. A, minimal structure of a poly-P molecule, with n from 1 to a few hundred. When n equals 1, the minimal poly-P is constituted by three phosphate residues; therefore, pyrophosphates (two phosphates) are not classified as poly-P. B, elongated representation of poly-P to show the bounds targeted by endo- and exopolyphosphatases. C, structure of inositol pyrophosphates. IP6Ks, such as Kcs1, phosphorylate position 5 of IP6 to generate the isomer 5PP-IP5 (). PP-IP5Ks, such as Vip1, are able to phosphorylate position 1 or 3 to generate the isomer (1/3)PP-IP5 of IP7 (). Note that the 1- and 3-positions (indicated in gray) are enantiomeric ring positions and therefore cannot be distinguished by NMR studies. IP6K, using IP5 as substrate, is able to phosphorylate position 1/3, generating the isomer (1/3)PP-IP4 (). D, metabolic pathway of the synthesis and degradation of inositol polyphosphates in budding yeast. PIP2, phosphatidylinositol 4,5-bisphosphate

Text mining of the figure suggests these Homo sapiens genes: PPP4C, TIMM8A, GNAS, IPPK, SLC27A4, ISYNA1, LMAN2L, PPIP5K1
